# PPP2R5C
Type: protein
Organism: Homo sapiens
Identifier: Q13362
Protein name: Serine/threonine-protein phosphatase 2A 56 kDa regulatory subunit gamma isoform

Targets:
1. PPP2R5C up-regulates the activity of PPP2CA by binding. PMID 7592815
2. PPP2R5C down-regulates ERK1/2 (protein family) by binding. PMID 16456541
3. PPP2R5C down-regulates Gbeta (protein family) by binding. PMID 16456541
4. PPP2R5C down-regulates MAPK1 by binding. PMID 16456541
5. PPP2R5C down-regulates MAPK3 by binding. PMID 16456541
6. PPP2R5C down-regulates RPS6KB1 by binding. PMID 20444422
7. PPP2R5C up-regulates ATF1 by dephosphorylation at Ser44, Ser36, Ser41, Ser38. PMID 20730097
8. PPP2R5C stabilizes TP53 by dephosphorylation at Thr55. PMID 17245430